Organism: Homo sapiens

Subunits
Integrin beta-5 (ITGB5, UniProt P18084). Integrin alpha-V/beta-5 (ITGAV:ITGB5) is a receptor for fibronectin. It recognizes the sequence R-G-D in its ligand.
Focal adhesion kinase 1 (PTK2, UniProt Q05397), EC 2.7.10.2. Non-receptor protein-tyrosine kinase implicated in signaling pathways involved in cell motility, proliferation and apoptosis. Activated by tyrosine-phosphorylation in response to either integrin clustering induced by cell adhesion or antibody cross-linking, or via G-protein coupled receptor (GPCR) occupancy by ligands such as bombesin or lysophosphatidic acid, or via LDL receptor occupancy. Plays a potential role in oncogenic transformations resulting in increased kinase activity
Paxillin (PXN, UniProt P49023). Cytoskeletal protein involved in actin-membrane attachment at sites of cell adhesion to the extracellular matrix (focal adhesion).

Enzyme or complex: PXN-ITGB5-PTK2 complex